2-heptyl-4(1H)-quinolone (cpd23604) in ModelSEED biochemistry

formula C16H21NO, charge 0, mass 243.0; SMILES CCCCCCCc1cc(=O)c2ccccc2[nH]1; InChIKey UYRHHBXYXSYGHA-UHFFFAOYSA-N

Synonyms: 2-Heptyl-4-hydroxyquinoline; 2-Heptyl-4-quinolone; 2-heptyl-1H-quinolin-4-one; 2-heptylquinolin-4(1H)-one; HHQ

KEGG C20643; MetaCyc CPD-12836; ChEBI 62219

Formed in:
- Anthranilyl-CoA + 3-oxodecanoyl-acp <=> CoA + CO2 + ACP + 2-heptyl-4(1H)-quinolone (rxn22188)
- H+ + Anthranilyl-CoA + 3-Oxodecanoate => H2O + CoA + CO2 + 2-heptyl-4(1H)-quinolone (rxn40345, EC 2.3.1.230)
- H+ + Octanoyl-CoA + (2-aminobenzoyl)acetate => H2O + CoA + CO2 + 2-heptyl-4(1H)-quinolone (rxn46268, EC 2.3.1.230)
- 1-(2-aminophenyl)decane-1,3-dione => H2O + 2-heptyl-4(1H)-quinolone (rxn46877)
Consumed in:
- NADH + O2 + 2 H+ + 2-heptyl-4(1H)-quinolone => H2O + NAD + 2-Heptyl-3-hydroxy-quinolone (rxn22189, EC 1.14.13.182)
- 2-heptyl-4(1H)-quinolone <=> 2-heptyl-4-hydroxyquinoline (rxn60043)